Organism: Saccharomyces cerevisiae S288C
EC: 1.15.1.1
Location: Mitochondrion matrix
General function: Involved in superoxide dismutase activity
Specific function: Destroys radicals which are normally produced within the cells and which are toxic to biological systems

## Metabolites
Superoxide; hydron; Hydrogen peroxide; oxygen

## Gene Ontology
Function: binding; ion binding; cation binding; metal ion binding; antioxidant activity; superoxide dismutase activity
Process: metabolic process; cellular metabolic process; oxidation reduction; oxygen and reactive oxygen species metabolic process; superoxide metabolic process

## References
PMID 3882422, PMID 8091229, PMID 17322287, PMID 3072251, PMID 14562106, PMID 17761666

Protein: Superoxide dismutase [Mn], mitochondrial (SOD2, YHR008C, UniProt P00447)